dipeptidyl-peptidase III
KEGG ortholog K01277
Symbol: DPP3
EC: 3.4.14.4

Functional classification
  KEGG Orthology (KO) > Brite Hierarchies > Protein families: metabolism > Peptidases and inhibitors
  Enzymes > 3. Hydrolases > 3.4  Acting on peptide bonds (peptidases) > 3.4.14  Dipeptidyl-peptidases and tripeptidyl-peptidases > 3.4.14.4  dipeptidyl-peptidase III
  Peptidases and inhibitors > Metallo peptidases > Family M49: dipeptidyl-peptidase III family

Genes in model organisms
  Homo sapiens (human): DPP3
  Mus musculus (house mouse): Dpp3
  Drosophila melanogaster (fruit fly): DppIII
  Caenorhabditis elegans (nematode): dpt-1
  Saccharomyces cerevisiae (budding yeast): YOL057W
  Rattus norvegicus (rat): Dpp3, Dpp3l1
  Danio rerio (zebrafish): dpp3

References
  Mazzocco C et al. Characterization of a functionally expressed dipeptidyl aminopeptidase III from Drosophila melanogaster. Eur J Biochem 270:3074-82 (2003) doi:10.1046/j.1432-1033.2003.03689.x
  Shukla AA et al. Ets-1/Elk-1 is a critical mediator of dipeptidyl-peptidase III transcription in human glioblastoma cells. FEBS J 277:1861-75 (2010) doi:10.1111/j.1742-4658.2010.07603.x
  Bezerra GA et al. Entropy-driven binding of opioid peptides induces a large domain motion in human dipeptidyl peptidase III. Proc Natl Acad Sci U S A 109:6525-30 (2012) doi:10.1073/pnas.1118005109
